S-adenosyl-L-methionine biosynthesis in Xanthomonas oryzae pv. oryzae (strain MAFF 311018)

Class: Amino-acid biosynthesis

Sub-pathway: S-adenosyl-L-methionine from L-methionine
Step 1 of 1: S-adenosylmethionine synthase, gene metK (XOO3571), UniProt Q2NZF1, EC 2.5.1.6
  L-methionine + ATP + H2O = S-adenosyl-L-methionine + phosphate + diphosphate [RHEA:21080]
  Cofactors: Mg(2+), K(+)
  Location: Cytoplasm
  Evidence for the pathway: by sequence model
